Relations of Homo sapiens STAT3 in PhosphoSitePlus, through Pathway Commons

STAT3 has its phosphorylation controlled by ALK [PMID 8626374, 9153303, 9305919, 9724754, 10521505, 10542198 and 402 more]; AXL [PMID 8626374, 9305919, 9724754, 10521505, 10542198, 10660304 and 401 more]; BUB1 [PMID 7543024, 9305919, 10521505, 10542198, 10660304, 10727406 and 182 more]; CDK5 [PMID 7543024, 9153303, 9305919, 10521505, 10542198, 10660304 and 184 more]; EEF2K [PMID 8626374, 9305919, 9724754, 10521505, 10542198, 10660304 and 401 more]; FER [PMID 8626374, 9305919, 9724754, 10521505, 10542198, 10660304 and 401 more]; FGFR1 [PMID 8626374, 9153303, 9305919, 9724754, 10521505, 10542198 and 402 more]; FYN [PMID 8626374, 9153303, 9305919, 9344858, 9484840, 9724754 and 409 more]; GSK3A [PMID 7543024, 9153303, 9305919, 10521505, 10542198, 10660304 and 183 more]; GSK3B [PMID 7543024, 9153303, 9305919, 10521505, 10542198, 10660304 and 183 more]; IRAK1 [PMID 7543024, 9153303, 9305919, 10521505, 10542198, 10660304 and 183 more]; JAK2 [PMID 7722452, 8626374, 8631962, 8782827, 9038232, 9153303 and 435 more]; MAPK1 [PMID 7543024, 9153303, 9305919, 9343414, 10521505, 10542198 and 186 more]; MAPK14 [PMID 7543024, 8782827, 9153303, 9305919, 10201984, 10521505 and 188 more]; MAPK3 [PMID 7543024, 9153303, 9305919, 9343414, 10521505, 10542198 and 186 more]; MAPK8 [PMID 7543024, 9153303, 9305919, 10521505, 10542198, 10660304 and 183 more]; MAPK9 [PMID 7543024, 9153303, 9305919, 10521505, 10542198, 10660304 and 183 more]; MERTK [PMID 8626374, 9305919, 9724754, 10521505, 10542198, 10660304 and 401 more]; NEK6 [PMID 7543024, 8626374, 9305919, 9724754, 10521505, 10542198 and 458 more]; NTRK1 [PMID 8626374, 9153303, 9305919, 9724754, 10521505, 10542198 and 404 more]; PKM [PMID 8626374, 9305919, 9724754, 10521505, 10542198, 10660304 and 401 more]; PRKCD [PMID 7537214, 7543024, 7678052, 8140422, 8164674, 8272872 and 197 more]; PRKCE [PMID 7543024, 9153303, 9305919, 10521505, 10542198, 10660304 and 183 more]; RPS6KA3 [PMID 7543024, 9153303, 9305919, 10521505, 10542198, 10660304 and 183 more]; SRC [PMID 8626374, 9153303, 9154828, 9305919, 9344858, 9484840 and 412 more].
STAT3 has its phosphorylation controlled by STK3 [PMID 35722967]; TYK2 [PMID 7722452, 8782827, 9038232, 9153303, 10201984, 10433356 and 22 more].
STAT3 has its state changed by ALK [PMID 8626374, 9153303, 9305919, 9724754, 10521505, 10542198 and 404 more]; FYN [PMID 8626374, 9153303, 9305919, 9344858, 9355737, 9484840 and 420 more]; JAK2 [PMID 7510216, 7512451, 7521688, 7574495, 7722452, 8140422 and 466 more]; MAPK1 [PMID 7543024, 9153303, 9305919, 9343414, 10521505, 10542198 and 187 more]; MAPK14 [PMID 7543024, 8782827, 9153303, 9305919, 10201984, 10521505 and 189 more]; MAPK3 [PMID 7543024, 9153303, 9305919, 9343414, 10521505, 10542198 and 186 more]; MAPK8 [PMID 7543024, 9153303, 9305919, 10521505, 10542198, 10660304 and 184 more]; SRC [PMID 8626374, 9153303, 9154828, 9305919, 9344858, 9355737 and 423 more]; TYK2 [PMID 7510216, 7512451, 7521688, 7722452, 8140422, 8626374 and 50 more].